Pathway figure: Tripterygium wilfordii Hook.F.- Trichosanthes kirilowii Maxim decoction in treatment of diabetic kidney disease based on network pharmacology and molecular docking
Paper: Mechanism of Tripterygium wilfordii Hook.F.- Trichosanthes kirilowii Maxim decoction in treatment of diabetic kidney disease based on network pharmacology and molecular docking. Lingfei Lu, et al. Front Pharmacol. 2022;13:940773. PMC9650488, F6
Candidate Homo sapiens genes, from OCR of the figure and alias matching: PLAU, MVP, TGFBI, TRO, AR, BAX, RELA, POR, JUN, AIDA

Caption: Network of herb-component-target-pathway. The yellow nodes represent the herb component, the blue nodes represent the LTD-DKD-KEGG pathway common target, and the red nodes represents the KEGG pathway. The nodes with a larger area and darker color have a larger degree value.
